Olfr1113 (MGI:MGI:3030947)
Organism: Mus musculus
Type: Gene Ontology causal activity model

Annotated activities:
- Or10ag52 acts causally upstream of or within sensory perception of smell [sequence alignment: PMID 14611657]
- Or10ag52 acts causally upstream of or within G protein-coupled receptor signaling pathway [sequence alignment: PMID 14611657]
- Or10ag52 has olfactory receptor activity [sequence alignment: PMID 14611657]
Other statements:
- Or10ag52 (located in membrane) [sequence alignment: PMID 14611657]